ECS-mediated antinociceptive modulation in the spinal DH
Dual Role of the Spinal Endocannabinoid System in Response to Noxious Stimuli: Antinociceptive Pathways and Neuropathic Pain Mechanisms. Raquel Saldaña, et al. Int J Mol Sci. 2025 Nov;26(21). PMC12608865, F6

ECS-mediated antinociceptive modulation in the spinal DH. (A) Nociceptive projection neurons: Postsynaptic activity induces eCB synthesis. These mediators diffuse retrogradely to presynaptic CB1Rs (Gi/o-coupled), triggering: (i) Gαi/o-mediated adenylyl cyclase inhibition, reducing cAMP/PKA activity and modulating ion channels (TRPV1, HCN, ASIC, Nav); (ii) suppression of VGCCs and TRPM3, decreasing Ca2+ influx and neurotransmitter release; (iii) Gβγ-mediated activation of GIRK and K_ATP channels, producing hyperpolarization; (iv) MAPK cascade activation (ERK, JNK, p38) for long-term transcriptional changes. CB2R inhibits adenylyl cyclase, suppresses PKA-NF-κB/CREB signaling, and blocks inflammatory gene expression. (B) Interneurons: CB1R reduces glutamate release from excitatory interneurons. CB2R activates Gi/o-PLC-IP3 pathway, elevating Ca2+ to promote GABA/glycine release and hyperpolarization. (C) Microglia: M2 phenotype releases anti-inflammatory mediators (IL-10, TGF-β) and trophic factors (IGF-1, BDNF), and expresses inhibitory receptors (TREM2, CD200R, CX3CR1) that suppress NF-κB. CB2R activation promotes anti-inflammatory cytokines (IL-4, IL-10, NGF), reduces IL-1β, suppresses ATP/P2X4-BDNF signaling, and downregulates CCR2/CX3CR1. PPAR-γ inhibits M1 polarization and suppresses AP-1, STAT, and NF-κB pathways, thereby reducing iNOS and MMP-9. (D) Astrocytes: A2 phenotype forms protective barriers and secretes neurotrophic factors (BDNF, NGF, TGF-β, IL-10). CB1R/CB2R activation amplifies 2-AG/AEA release, suppresses pro-inflammatory cytokines, and reduces oxidative stress. eCB-activated PPARs, GPR55, GPR18, and TRPV1 provide additional anti-inflammatory effects

Text mining of the figure suggests these Homo sapiens genes: TRPM3, TRPV1, DAGLA, FAAH
